hanpo-GEM: Pyruvate metabolism
Organism: Ogataea polymorpha
50 reactions and 52 genes.

1. (S)-lactate:ferricytochrome-c 2-oxidoreductase (r_0004), EC 1.1.2.3
   (S)-lactate [cytoplasm] + 2 ferricytochrome c [mitochondrion] -> 2 ferrocytochrome c [mitochondrion] + pyruvate [cytoplasm]
   Genes: (OLD_sce_YEL039C and (Hanpo2_17558 or Hanpo2_41554 or Hanpo2_98927)) or (OLD_sce_YJR048W and (Hanpo2_17558 or Hanpo2_41554 or Hanpo2_98927))
   KEGG R00196

2. pyruvate carboxylase (r_0958), EC 6.4.1.1
   ATP + bicarbonate + pyruvate -> ADP + H+ + oxaloacetate + phosphate  (cytoplasm)
   Genes: Hanpo2_87688 or Hanpo2_93142 or Hanpo2_98553
   KEGG R00344

3. malate dehydrogenase, cytoplasmic (r_0714), EC 1.1.1.37
   (S)-malate + NAD <-> H+ + NADH + oxaloacetate  (cytoplasm)
   Genes: Hanpo2_16957 or Hanpo2_83598
   Evidence: PMID 11914276
   KEGG R00342

4. phosphoenolpyruvate carboxykinase (r_0884), EC 4.1.1.49
   ATP + oxaloacetate -> ADP + CO2 + phosphoenolpyruvate  (cytoplasm)
   Genes: Hanpo2_9224
   KEGG R00341

5. pyruvate kinase (r_0962), EC 2.7.1.40
   ADP + H+ + phosphoenolpyruvate -> ATP + pyruvate  (cytoplasm)
   Genes: Hanpo2_15725
   Evidence: PMID 6185493
   KEGG R00200

6. acetyl-CoA synthetase nuclear (r_0114), EC 6.2.1.1
   acetate + ATP + CoA -> acetyl-CoA + AMP + diphosphate  (nucleus)
   Genes: Hanpo2_15301 or Hanpo2_15387
   Evidence: PMID 16857587
   KEGG R00235

7. homocitrate synthase (r_0543), EC 2.3.3.14
   2-oxoglutarate + acetyl-CoA + H2O -> CoA + H+ + homocitrate  (nucleus)
   Genes: Hanpo2_17183 or Hanpo2_84565
   KEGG R00271

8. aldehyde dehydrogenase (acetylaldehyde, NAD) (r_0174), EC 1.2.1.5
   acetaldehyde + H2O + NAD -> acetate + 2 H+ + NADH  (mitochondrion)
   Genes: Hanpo2_16764 or Hanpo2_50694 or Hanpo2_92047 or Hanpo2_92307 or Hanpo2_94101
   Evidence: PMID 15256563
   KEGG R00710

9. acetyl-CoA synthetase (r_0113), EC 6.2.1.1
   acetate + ATP + CoA -> acetyl-CoA + AMP + diphosphate  (mitochondrion)
   Genes: Hanpo2_15301 or Hanpo2_15387
   KEGG R00235

10. 2-isopropylmalate synthase (r_0025), EC 2.3.3.13
   3-methyl-2-oxobutanoate + acetyl-CoA + H2O -> 2-isopropylmalate + CoA + H+  (mitochondrion)
   Genes: Hanpo2_17174 or Hanpo2_95776
   Evidence: PMID 6090272
   KEGG R01213

11. acetyl-CoA C-acetyltransferase (r_0104), EC 2.3.1.9
   2 acetyl-CoA <-> acetoacetyl-CoA + CoA  (mitochondrion)
   Genes: Hanpo2_16634

12. acetyl-Coa carboxylase (r_0108), EC 6.3.4.14, 6.4.1.2
   acetyl-CoA + ATP + bicarbonate -> ADP + H+ + malonyl-CoA + phosphate  (mitochondrion)
   Genes: Hanpo2_16497
   Evidence: PMID 14761959
   KEGG R00742

13. acetyl-CoA hydrolase (r_0111), EC 3.1.2.1
   acetyl-CoA + H2O -> acetate + CoA + H+  (mitochondrion)
   Genes: Hanpo2_16126
   KEGG R00227

14. succinyl-CoA:acetate CoA transferase (r_4039), EC 3.1.2.1
   acetate + succinyl-CoA <-> acetyl-CoA + succinate  (mitochondrion)
   Genes: Hanpo2_16126
   Evidence: PMID 19298859

15. homocitrate synthase (r_1838), EC 2.3.3.14
   2-oxoglutarate + acetyl-CoA + H2O -> CoA + H+ + homocitrate  (mitochondrion)
   Genes: Hanpo2_17183 or Hanpo2_84565

16. aldehyde dehydrogenase (acetylaldehyde, NADP) (r_0175), EC 1.2.1.5
   acetaldehyde + H2O + NADP(+) -> acetate + 2 H+ + NADPH  (mitochondrion)
   Genes: Hanpo2_16609 or Hanpo2_16656 or Hanpo2_16764 or Hanpo2_50694 or Hanpo2_92047 or Hanpo2_92307 or Hanpo2_94101
   Evidence: PMID 15256563
   KEGG R00711

17. aldehyde dehydrogenase (indole-3-acetaldehyde, NAD) (r_0176), EC 1.2.1.5
   H2O + indol-3-ylacetaldehyde + NAD -> 2 H+ + indole-3-acetate + NADH  (mitochondrion)
   Genes: Hanpo2_16764 or Hanpo2_50694 or Hanpo2_92047 or Hanpo2_92307 or Hanpo2_94101
   KEGG R02678

18. aldehyde dehydrogenase (indole-3-acetaldehyde, NADP) (r_0178), EC 1.2.1.5
   H2O + indol-3-ylacetaldehyde + NADP(+) -> 2 H+ + indole-3-acetate + NADPH  (mitochondrion)
   Genes: Hanpo2_16609 or Hanpo2_16656 or Hanpo2_16764 or Hanpo2_50694 or Hanpo2_92047 or Hanpo2_92307 or Hanpo2_94101
   Evidence: PMID 9675847

19. Aminobutyraldehyde dehydrogenase (r_0201), EC 1.2.1.5
   4-aminobutanal + H2O + NAD -> gamma-aminobutyrate + 2 H+ + NADH  (mitochondrion)
   Genes: Hanpo2_16764 or Hanpo2_50694 or Hanpo2_92047 or Hanpo2_92307 or Hanpo2_94101
   KEGG R02549

20. fumarase (r_0451), EC 4.2.1.2
   fumarate + H2O <-> (S)-malate  (mitochondrion)
   Genes: Hanpo2_16971
   Evidence: PMID 9627400
   KEGG R01082

21. malate dehydrogenase (r_0713), EC 1.1.1.37
   (S)-malate + NAD <-> H+ + NADH + oxaloacetate  (mitochondrion)
   Genes: Hanpo2_16957 or Hanpo2_83598
   Evidence: PMID 9175438
   KEGG R00342

22. malic enzyme (NAD) (r_0718), EC 1.1.1.38
   (S)-malate + NAD -> CO2 + NADH + pyruvate  (mitochondrion)
   Genes: Hanpo2_16261
   Evidence: PMID 9603875, 15491864, 22851014
   KEGG R00214

23. pyruvate dehydrogenase (r_0961), EC 1.2.4.1, 1.8.1.4, 2.3.1.12
   CoA + NAD + pyruvate -> acetyl-CoA + CO2 + NADH  (mitochondrion)
   Genes: (Hanpo2_15670 and Hanpo2_16822 and Hanpo2_91309 and Hanpo2_16409 and Hanpo2_15951) or OLD_rhto_RHTO_03059
   Evidence: PMID 8433986
   KEGG R00209

24. malic enzyme (NADP) (r_0719), EC 1.1.1.38
   (S)-malate + NADP(+) -> CO2 + NADPH + pyruvate  (mitochondrion)
   Genes: Hanpo2_16261
   Evidence: PMID 9603875, 15491864, 22851014
   KEGG R00214

25. fumarase, cytoplasmic (r_0452), EC 4.2.1.2
   fumarate + H2O <-> (S)-malate  (cytoplasm)
   Genes: Hanpo2_16971
   Evidence: PMID 11585823, 20231875
   KEGG R01082

26. glycine cleavage system (r_0501), EC 1.4.4.2, 1.8.1.4, 2.1.2.10
   L-glycine + NAD + THF -> 5,10-methylenetetrahydrofolate + ammonium + CO2 + NADH  (mitochondrion)
   Genes: OLD_sce_YAL044C and Hanpo2_15592 and Hanpo2_91309 and Hanpo2_15589

27. hydroxyacylglutathione hydrolase (r_0554), EC 3.1.2.6
   (R)-S-lactoylglutathione + H2O -> (R)-lactate + glutathione + H+  (mitochondrion)
   Genes: Hanpo2_81199
   KEGG R01736

28. (R)-lactate:ferricytochrome-c 2-oxidoreductase (r_0002), EC 1.1.2.4, 1.1.99.-
   (R)-lactate + 2 ferricytochrome c -> 2 ferrocytochrome c + pyruvate  (mitochondrion)
   Genes: (Hanpo2_96740 and OLD_sce_YEL039C) or (Hanpo2_96740 and OLD_sce_YJR048W)
   KEGG R00197

29. L-lactaldehyde:NADP+ 1-oxidoreductase (r_0688), EC 1.1.1.-, 1.1.1.21, 1.1.1.265, 1.1.1.283
   H+ + methylglyoxal + NADPH -> (S)-lactaldehyde + NADP(+)  (cytoplasm)
   Genes: Hanpo2_15624 or Hanpo2_16387 or Hanpo2_17034 or Hanpo2_86569
   Evidence: PMID 12722185
   KEGG R02260

30. aldehyde dehydrogenase (acetaldehyde, NADP) (r_0173), EC 1.2.1.4
   acetaldehyde + H2O + NADP(+) -> acetate + 2 H+ + NADPH  (cytoplasm)
   Genes: Hanpo2_16609 or Hanpo2_16764 or Hanpo2_50694 or Hanpo2_92047 or Hanpo2_92307 or Hanpo2_94101
   Evidence: PMID 15256563
   KEGG R00711

31. acetyl-CoA synthetase (r_0112), EC 6.2.1.1
   acetate + ATP + CoA -> acetyl-CoA + AMP + diphosphate  (cytoplasm)
   Genes: Hanpo2_15301 or Hanpo2_15387
   Evidence: PMID 8910545
   KEGG R00235

32. 2-isopropylmalate synthase (r_0024), EC 2.3.3.13
   3-methyl-2-oxobutanoate + acetyl-CoA + H2O -> 2-isopropylmalate + CoA + H+  (cytoplasm)
   Genes: Hanpo2_17174 or Hanpo2_95776
   Evidence: PMID 6090272
   KEGG R01213

33. acetyl-CoA C-acetyltransferase (r_0103), EC 2.3.1.9
   2 acetyl-CoA <-> acetoacetyl-CoA + CoA  (cytoplasm)
   Genes: Hanpo2_16634

34. acetyl-CoA carboxylase, reaction (r_0109), EC 6.3.4.14
   acetyl-CoA + ATP + bicarbonate -> ADP + H+ + malonyl-CoA + phosphate  (cytoplasm)
   Genes: Hanpo2_15371 and Hanpo2_16497
   KEGG R00742

35. malate synthase (r_0716), EC 2.3.3.9
   acetyl-CoA + glyoxylate + H2O -> (S)-malate + CoA + H+  (cytoplasm)
   Genes: Hanpo2_98584
   KEGG R00472

36. aldehyde dehydrogenase (indole-3-acetaldehyde, NADP) (r_0177), EC 1.2.1.4
   H2O + indol-3-ylacetaldehyde + NADP(+) -> 2 H+ + indole-3-acetate + NADPH  (cytoplasm)
   Genes: Hanpo2_16609 or Hanpo2_16764 or Hanpo2_50694 or Hanpo2_92047 or Hanpo2_92307 or Hanpo2_94101

37. malate synthase (r_0717), EC 2.3.3.9
   acetyl-CoA + glyoxylate + H2O -> (S)-malate + CoA + H+  (peroxisome)
   Genes: Hanpo2_98584
   Evidence: PMID 11846793
   KEGG R00472

38. malate dehydrogenase, peroxisomal (r_0715), EC 1.1.1.37
   (S)-malate + NAD <-> H+ + NADH + oxaloacetate  (peroxisome)
   Genes: Hanpo2_16957 or Hanpo2_83598
   Evidence: PMID 9175438
   KEGG R00342

39. tetrahydrofolate aminomethyltransferase (r_1030), EC 1.4.4.2, 1.8.1.4, 2.1.2.10
   5,10-methenyl-THF + H2O -> 5-formyltetrahydrofolic acid + H+  (mitochondrion)
   Genes: OLD_sce_YAL044C and Hanpo2_15592 and Hanpo2_91309 and Hanpo2_15589

40. (R)-lactate:ferricytochrome-c 2-oxidoreductase (r_0001), EC 1.1.2.4, 1.1.99.-
   (R)-lactate [cytoplasm] + 2 ferricytochrome c [mitochondrion] -> 2 ferrocytochrome c [mitochondrion] + pyruvate [cytoplasm]
   Genes: ((Hanpo2_77628 or Hanpo2_91005) and OLD_sce_YEL039C) or ((Hanpo2_77628 or Hanpo2_91005) and OLD_sce_YJR048W) or (OLD_sce_YEL039C and Hanpo2_96740) or (Hanpo2_96740 and OLD_sce_YJR048W)
   KEGG R00197

41. glycine-cleavage complex (lipoamide) (r_0504), EC 1.4.4.2, 1.8.1.4, 2.1.2.10
   H+ + L-glycine + lipoamide -> CO2 + S(8)-aminomethyldihydrolipoamide  (mitochondrion)
   Genes: OLD_sce_YAL044C and Hanpo2_15592 and Hanpo2_91309 and Hanpo2_15589

42. glycine-cleavage system (lipoamide) (r_0509), EC 1.4.4.2, 1.8.1.4, 2.1.2.10
   S(8)-aminomethyldihydrolipoamide + THF -> 5,10-methylenetetrahydrofolate + ammonium + dihydrolipoamide  (mitochondrion)
   Genes: OLD_sce_YAL044C and Hanpo2_15592 and Hanpo2_91309 and Hanpo2_15589

43. glycine-cleavage complex (lipoamide) (r_0505), EC 1.2.4.2, 1.4.4.2, 1.8.1.4, 2.1.2.10, 2.3.1.61
   dihydrolipoamide + NAD -> H+ + lipoamide + NADH  (mitochondrion)
   Genes: (OLD_sce_YAL044C and Hanpo2_15592 and Hanpo2_91309 and Hanpo2_15589) or (Hanpo2_17478 and Hanpo2_91309 and Hanpo2_17421)
   KEGG R01698

44. oxoglutarate dehydrogenase (lipoamide) (r_0832), EC 1.2.4.2, 1.8.1.4, 2.3.1.61
   2-oxoglutarate + H+ + lipoamide -> CO2 + S(8)-succinyldihydrolipoamide  (mitochondrion)
   Genes: Hanpo2_17478 and Hanpo2_91309 and Hanpo2_17421
   Evidence: PMID 10224250

45. oxoglutarate dehydrogenase (dihydrolipoamide S-succinyltransferase) (r_0831), EC 1.2.4.2, 1.8.1.4, 2.3.1.61
   CoA + S(8)-succinyldihydrolipoamide -> dihydrolipoamide + succinyl-CoA  (mitochondrion)
   Genes: Hanpo2_17478 and Hanpo2_91309 and Hanpo2_17421
   Evidence: PMID 2178788

46. glycine-cleavage complex (lipoylprotein) (r_0506), EC 1.4.4.2, 1.8.1.4, 2.1.2.10
   H+ + L-glycine + lipoylprotein -> CO2 + S(8)-aminomethyldihydrolipoylprotein  (mitochondrion)
   Genes: OLD_sce_YAL044C and Hanpo2_15592 and Hanpo2_91309 and Hanpo2_15589
   KEGG R03425

47. glycine-cleavage complex (lipoylprotein) (r_0507), EC 1.4.4.2, 1.8.1.4, 2.1.2.10
   S(8)-aminomethyldihydrolipoylprotein + THF -> 5,10-methylenetetrahydrofolate + ammonium + dihydrolipoylprotein  (mitochondrion)
   Genes: OLD_sce_YAL044C and Hanpo2_15592 and Hanpo2_91309 and Hanpo2_15589

48. glycine-cleavage complex (lipoylprotein) (r_0508), EC 1.4.4.2, 1.8.1.4, 2.1.2.10
   dihydrolipoylprotein + NAD -> H+ + lipoylprotein + NADH  (mitochondrion)
   Genes: OLD_sce_YAL044C and Hanpo2_15592 and Hanpo2_91309 and Hanpo2_15589
   KEGG R03815

49. hydroxyacylglutathione hydrolase (r_0553), EC 3.1.2.6
   (R)-S-lactoylglutathione + H2O -> (R)-lactate + glutathione + H+  (cytoplasm)
   Genes: Hanpo2_81199
   KEGG R01736

50. lactoylglutathione lyase (r_0697), EC 4.4.1.5
   glutathione + methylglyoxal -> (R)-S-lactoylglutathione  (cytoplasm)
   Genes: Hanpo2_16173
   KEGG R02530

Genes: Hanpo2_77628, Hanpo2_91005, OLD_sce_YEL039C, OLD_sce_YJR048W, Hanpo2_96740, Hanpo2_17558, Hanpo2_41554, Hanpo2_98927, Hanpo2_17174, Hanpo2_95776, Hanpo2_16634, Hanpo2_16497, Hanpo2_15371, Hanpo2_16126, Hanpo2_15301, Hanpo2_15387, Hanpo2_16609, Hanpo2_16764, Hanpo2_50694, Hanpo2_92047, Hanpo2_92307, Hanpo2_94101, Hanpo2_16656, Hanpo2_16971, OLD_sce_YAL044C, Hanpo2_15592, Hanpo2_91309, Hanpo2_15589, Hanpo2_17478, Hanpo2_17421, Hanpo2_17183, Hanpo2_84565, Hanpo2_81199, Hanpo2_15624, Hanpo2_16387, Hanpo2_17034, Hanpo2_86569, Hanpo2_16173, Hanpo2_16957, Hanpo2_83598, Hanpo2_98584, Hanpo2_16261, Hanpo2_9224, Hanpo2_87688, Hanpo2_93142, Hanpo2_98553, Hanpo2_15670, Hanpo2_16822, Hanpo2_16409, Hanpo2_15951, OLD_rhto_RHTO_03059, Hanpo2_15725